L-asparagine biosynthesis in Escherichia coli O157:H7

Class: Amino-acid biosynthesis

Sub-pathway: L-asparagine from L-aspartate (ammonia route)
Step 1 of 1: Aspartate--ammonia ligase, gene asnA (Z5245), UniProt P63624, EC 6.3.1.1
  L-aspartate + NH4(+) + ATP = L-asparagine + AMP + diphosphate + H(+) [RHEA:11372]
  Location: Cytoplasm
  Evidence for the pathway: by sequence model
